Lipoprotein biosynthesis (signal peptide cleavage) in Wigglesworthia glossinidia brevipalpis

Class: Protein modification

Member: Lipoprotein signal peptidase, gene lspA (WIGBR2930), UniProt Q8D2R1, EC 3.4.23.36
  Release of signal peptides from bacterial membrane prolipoproteins. Hydrolyzes -Xaa-Yaa-Zaa-|-(S,diacylglyceryl)Cys-, in which Xaa is hydrophobic (preferably Leu), and Yaa (Ala or Ser) and Zaa (Gly or Ala) have small, neutral side chains.
  Location: Cell membrane; Multi-pass membrane protein
  Function: This protein specifically catalyzes the removal of signal peptides from prolipoproteins.
  Evidence for the pathway: by sequence model
